Protein: PEX4
Species: Saccharomyces cerevisiae S288C
Database: Gene Ontology annotations (SGD)
Regulator gene: S000003365, E2 ubiquitin-protein ligase peroxin 4

Targets (2):
- PEX5 (S000002652), Pex5p: target of ubiquitin-protein transferase activity, direct assay, PMID 17452527
- PEX5 (P35056), Pex5p: target of ubiquitin conjugating enzyme activity, direct assay, PMID 17452527
